T-box(Thr) regulon
Roseiflexus castenholzii DSM 13941, RegPrecise 3

Biological process: Amino acid metabolism
Effector: Thr-tRNA
Regulator family: RF00230
Regulog: T-box(Thr) - Chloroflexia
Regulator type: RNA regulatory element
Size: 2 genes in 1 operons
Method: comparative genomics reconstruction; positions are relative to the first gene's start codon

Regulated operons:
- Rcas_0350-thrS. Element: AGACTGTGCGTTGAC... at -278 (score 79.9). Genes: Rcas_0350: hypothetical protein; thrS (Rcas_0349): Threonyl-tRNA synthetase (EC 6.1.1.3).
